Organism: Mus musculus
Source: PhosphoSitePlus disease-associated sites

Proteins with increased modification (1):
- Ptpn6 (protein tyrosine phosphatase, non-receptor type 6): Y536-p increased (protects mice against lethal nephritis); PMID 28811476

Disease: nephrosis
